# Slurp1
Organism: Mus musculus
Protein name: Secreted Ly-6/uPAR-related protein 1

Receptors in cell-cell communication lists:
- Chrna3 (Neuronal acetylcholine receptor subunit alpha-3): listed by CellChatDB v2, LIANA mouse consensus, OmniPath ligrecextra; SLURP signalling; secreted signaling; KEGG: mmu04080; PMID 29192197
- Chrna4 (Neuronal acetylcholine receptor subunit alpha-4): listed by CellChatDB v2, LIANA mouse consensus, OmniPath ligrecextra; SLURP signalling; secreted signaling; KEGG: mmu04080; PMID 29192197
- Chrna7 (Neuronal acetylcholine receptor subunit alpha-7): listed by CellChatDB v2, CellTalkDB, LIANA mouse consensus; SLURP signalling; secreted signaling; KEGG: mmu04080; PMID 29545933, 19023966
- Chrnb4 (Neuronal acetylcholine receptor subunit beta-4): listed by CellChatDB v2, LIANA mouse consensus, OmniPath ligrecextra; SLURP signalling; secreted signaling; KEGG: mmu04080; PMID 29192197
- Chrna1 (Acetylcholine receptor subunit alpha): listed by CellChatDB v2, OmniPath ligrecextra; SLURP signalling; secreted signaling; KEGG: mmu04080
- Chrna10: listed by CellChatDB v2, LIANA mouse consensus; SLURP signalling; secreted signaling; KEGG: mmu04080
- Chrna2 (Neuronal acetylcholine receptor subunit alpha-2): listed by CellChatDB v2, OmniPath ligrecextra; SLURP signalling; secreted signaling; KEGG: mmu04080
- Chrna5 (Neuronal acetylcholine receptor subunit alpha-5): listed by CellChatDB v2, OmniPath ligrecextra; SLURP signalling; secreted signaling; KEGG: mmu04080
- Chrna6 (Neuronal acetylcholine receptor subunit alpha-6): listed by CellChatDB v2, OmniPath ligrecextra; SLURP signalling; secreted signaling; KEGG: mmu04080
- Chrna9: listed by CellChatDB v2, LIANA mouse consensus; SLURP signalling; secreted signaling; KEGG: mmu04080
- Chrnb1 (Acetylcholine receptor subunit beta): listed by CellChatDB v2, OmniPath ligrecextra; SLURP signalling; secreted signaling; KEGG: mmu04080
- Chrnb2 (Neuronal acetylcholine receptor subunit beta-2): listed by CellChatDB v2, LIANA mouse consensus; SLURP signalling; secreted signaling; KEGG: mmu04080
- Chrnb3 (Neuronal acetylcholine receptor subunit beta-3): listed by CellChatDB v2, OmniPath ligrecextra; SLURP signalling; secreted signaling; KEGG: mmu04080
- Chrnd (Acetylcholine receptor subunit delta): listed by CellChatDB v2, OmniPath ligrecextra; SLURP signalling; secreted signaling; KEGG: mmu04080
- Chrne (Acetylcholine receptor subunit epsilon): listed by CellChatDB v2, OmniPath ligrecextra; SLURP signalling; secreted signaling; KEGG: mmu04080
- A0A1B0GRL8: listed by OmniPath ligrecextra; PMID 29192197
- Chrng (Acetylcholine receptor subunit gamma): listed by CellChatDB v2; SLURP signalling; secreted signaling; KEGG: mmu04080
- D3Z2J9: listed by OmniPath ligrecextra; PMID 29192197
- F8VQK4: listed by OmniPath ligrecextra